Pathway: AMP biosynthesis via de novo pathway
Organism: Drosophila ananassae (Fruit fly)

Class: Purine metabolism

Sub-pathway: AMP from IMP
Step 1 of 2: Adenylosuccinate synthetase, gene GF17012, UniProt B3M343, EC 6.3.4.4
  IMP + L-aspartate + GTP = N(6)-(1,2-dicarboxyethyl)-AMP + GDP + phosphate + 2 H(+) [RHEA:15753]
  Cofactors: Mg(2+)
  Location: Cytoplasm
  Function: Plays an important role in the de novo pathway and in the salvage pathway of purine nucleotide biosynthesis. Catalyzes the first committed step in the biosynthesis of AMP from IMP (By similarity).
  Evidence for the pathway: by sequence model
